VHS1 (SGD:S000002655)
GO-CAM causal activity model. Organism: Saccharomyces cerevisiae S288C.

Annotated activities:
- VHS1 acts in regulation of protein localization [mutant phenotype: PMID 29249654]
- VHS1 acts in G1/S transition of mitotic cell cycle [genetic interaction: PMID 12518319]
- VHS1 has protein kinase activity [high throughput direct assay: PMID 16319894]
- VHS1 has protein serine/threonine kinase activity; input SIP5 [direct assay: PMID 29249654]
Other statements:
- VHS1 (located in cytoplasm) [high throughput direct assay: PMID 14562095]